CATSPER1: pathway-derived functional interactions
Reactome functional interaction network. Organism: Homo sapiens.

CATSPER1 is functionally linked, without direction, to [same complex] CATSPERB, CATSPERD, CATSPERG.